EC 2.4.2.B14: protein-lysine desuccinylase (NAD+) (BRENDA)
Reaction: NAD+ + [protein]-N6-acetyl-L-lysine = nicotinamide + [protein]-L-lysine + 2'-O-acetyl-ADP-ribose
Class: Transferases > Glycosyltransferases > Pentosyltransferases
Synonyms: CobB, CobB Sir2 protein, NAD+-dependent sirtuin deacetylase, Sir2Af1, SIRT5, SIRT5iso1, SIRT5iso2, sirtuin 5, sirtuin 5 lysine deacylase